Organism: Homo sapiens

Regulation collected from pathway and interaction resources:
- MAP3K14 (Mitogen-activated protein kinase kinase kinase 14) acts on [this gene product] [PhosphoPoint, SPIKE; PMID 14743216, 17145710]
- Signalling regulators without a cited paper, each acts on [this gene product]: AKT1 [PhosphoSite]
- Signalling regulators without a cited paper, each activates [this gene product]: EIF1, EIF1AX, EIF2S2, EIF5, EIF5B, EIF6, RPS6KB1 [Wang]
- GABPA (GA-binding protein alpha chain) induces transcription of [this gene product] [TRRUST, DoRothEA confidence D; PMID 12463423]
- GABPB2 (GA-binding protein subunit beta-2) regulates transcription of [this gene product] [TRRUST; PMID 12463423]
- SP1 (Transcription factor Sp1) induces transcription of [this gene product] [ExTRI, RegNetwork, TRED, TRRUST, DoRothEA confidence A; PMID 12463423]
- TAL1 (T-cell acute lymphocytic leukemia protein 1) represses transcription of [this gene product] [Pavlidis2021; PMID 16621969]
- Phosphorylation at Thr10 by AKT1 [PhosphoSite]
- Phosphorylation at Thr88 by AKT1 [PhosphoSite]
- Phosphorylation at Ser112 by AKT1 [PhosphoSite]
- Binding partners, no direction known: ATF7IP [HPRD, SPIKE; PMID 15231748]; CCDC50 [HPRD, SPIKE; PMID 16169070]; CHN1 [HPRD, SPIKE; PMID 16169070]; DDIT3 [HPRD, SPIKE; PMID 10713066, 16189514]; DDIT3 [HPRD, SPIKE; PMID 10713066, 16189514]; DDX21 [HINT, SPIKE; PMID 33961781, 35271311, 17353931]; EDEM2 [HPRD, SPIKE; PMID 16169070]; EIF2S1 [HINT, Wang; PMID 37802027]; EIF3A [HINT, Wang; PMID 32680882, 32883864, 33289941, 35489072, 37802027, 38287194, 38641729]; HSP90AA1 [HPRD, IntAct, Lit-BM-17, SPIKE; PMID 16169070, 25416956, 16263121]; LYAR [HINT, SPIKE; PMID 17353931, 33961781]; PARP1 [BioGRID, HPRD; PMID 11790116]; RPL11 [HINT, Wang; PMID 33961781, 35271311]; RPL19 [HINT, Wang; PMID 33961781, 35271311]; RPL30 [HINT, Wang; PMID 31160784]; RPL4 [HINT, Wang; PMID 33961781, 35271311]; RPL7A [HINT, Wang; PMID 23636399, 25901680, 25957688, 27665925, 29143818, 31080011, 31160784, 32268098, 32680882, 32687489, 33009412, 33961781, 36259929, 36302773, 37020024, 37992713, 38227611]; RPL8 [HINT, Wang; PMID 25901680, 31080011, 31160784, 32268098, 32680882, 33009412, 33961781, 36259929, 37992713, 38227611]; RPS11 [HINT, Wang; PMID 28723557, 33961781, 35271311]; RPS14 [HINT, IntAct, Wang; PMID 23636399, 25901680, 25957688, 26155016, 27665925, 28723557, 28732596, 29143818, 29401259, 29875412, 31080011, 31160784, 32268098, 32680882, 32687489, 32744497, 32883864, 32908316, 32995777, 33009412, 33208940, 33289941, 33908345, 33961781, 34516797, 35489072, 35732735, 36259929, 36321656, 36951107, 37020024, 37733586, 37802027, 37992713, 38227611, 38287194, 38641729, 30021884]; RPS16 [HINT, Wang; PMID 33961781, 35271311]; RPS17 [HINT, Wang; PMID 23636399, 25901680, 25957688, 26155016, 27665925, 28723557, 28732596, 29143818, 29401259, 29875412, 31080011, 31160784, 32268098, 32680882, 32687489, 32744497, 32883864, 32908316, 32995777, 33009412, 33208940, 33289941, 35489072, 35732735, 36259929, 36302773, 36951107, 37020024, 37733586, 37802027, 37992713, 38227611, 38287194, 38641729]; RPS26 [HINT, Wang; PMID 23636399, 25901680, 25957688, 26155016, 27665925, 28723557, 28732596, 29143818, 29875412, 31080011, 31160784, 32268098, 32680882, 32687489, 32744497, 32883864, 32908316, 32995777, 33009412, 33208940, 33289941, 33908345, 35489072, 35732735, 36259929, 36951107, 37020024, 37733586, 37802027, 37992713, 38227611, 38287194, 38641729]; RPSA [HINT, Wang; PMID 33908345, 33961781]; SAP18 [HPRD, SPIKE; PMID 16169070]; SOD2 [HPRD, SPIKE; PMID 16169070]; TOE1 [HPRD, SPIKE; PMID 16169070]

Intercellular roles and location: ecm, intracellular

Target: RPS3A
Identifier: P61247
Protein name: Small ribosomal subunit protein eS1